PDGFD: pathway-derived functional interactions
Reactome functional interaction network. Organism: Homo sapiens.

- PDGFD acts on [catalysis] JAK1, RASA1, SHC1.
- PDGFD is acted on by [catalysis] PLAT, PLG.
- PDGFD is functionally linked, without direction, to [same complex, shared input] PDGFRA, PDGFRB.